A KEGG ortholog group

[Reactions catalysed]
* Acrylic acid <=> Propenoyl-CoA (R13454)

[Pathways]
* Sulfur metabolism (map00920)
* Metabolic pathways (map01100)
* Microbial metabolism in diverse environments (map01120)

[Modules]
* Dimethylsulfoniopropionate (DMSP) degradation, cleavage pathway, DMSP => acrylate => acetyl-CoA (M00992)

Name of this ortholog: CoA transferase
KEGG ortholog K28070
Symbol: acuN

[Cross-references]
* COG: COG1804

[References]
* Todd JD et al. Molecular dissection of bacterial acrylate catabolism--unexpected links with dimethylsulfoniopropionate catabolism and dimethyl sulfide production. Environ Microbiol 12:327-43 (2010) PMID:19807777
